Organism: Homo sapiens
Category: Metabolite Pathway / Disease

## Summary
Metcaptolactate-cysteine disulfiduria (MCDU) is an autosomal disorder that leads to the loss of function of the enzyme mercaptopyruvate sulfurtransferase. The condition is characterized by the urinary excretion of large amounts of a sulfur-containing amino acid, which is beta-mercaptolactate-cysteine disulfide. Patients exhibit a low IQ, grand mal seizures, flattened nasal bridge, and an excessively arched palate.

## Steps
1. Transport: L-Cysteine [Lysosome] => L-Cysteine [Cytosol]; transporter: Cystinosin (CTNS)
2. Water + L-Cysteine => Pyruvic acid + Ammonia + Hydrogen sulfide; catalyst: Cystathionine gamma-lyase (CTH); EC 4.4.1.1; in Cytoplasm
3. Oxygen + L-Cysteine => 3-Sulfinoalanine; catalyst: Cysteine dioxygenase type 1 (CDO1); EC 1.13.11.20; in Cytoplasm
4. Oxoglutaric acid + 3-Sulfinoalanine => 3-Sulfinylpyruvic acid + L-Glutamic acid; catalyst: Aspartate aminotransferase, cytoplasmic (GOT1); in Cytoplasm
5. L-Cysteine + Adenosine triphosphate + L-Glutamic acid => γ-Glutamylcysteine + Adenosine diphosphate + Phosphoric acid; catalyst: Glutamate--cysteine ligase (GCLM, GCLC); EC 6.3.2.2; in Cytoplasm
6. 3-Sulfinylpyruvic acid + Water => Pyruvic acid + Sulfite; spontaneous; in Cytoplasm
7. L-Cysteine + Adenosine triphosphate + tRNA(Cys) => Adenosine monophosphate + L-Cysteinyl-tRNA(Cys) + Pyrophosphate; catalyst: Cysteine--tRNA ligase, cytoplasmic (CARS1); EC 6.1.1.16; in Cytoplasm
8. L-Cysteine + Oxoglutaric acid <=> 3-Mercaptopyruvic acid + L-Glutamic acid; catalyst: Aspartate aminotransferase, cytoplasmic (GOT1); in Cytoplasm
9. 3-Mercaptopyruvic acid + Cyanide => Pyruvic acid + Thiocyanate; catalyst: 3-mercaptopyruvate sulfurtransferase (MPST); EC 2.8.1.2; in Cytoplasm
10. 3-Mercaptolactic acid + NAD => 3-Mercaptopyruvic acid + NADH; catalyst: L-lactate dehydrogenase A chain (LDHA); EC 1.1.1.27; in Cytoplasm

## Linked pathways
Methionine Metabolism (SMP0000033) via L-Cysteine; Sulfate/Sulfite Metabolism (SMP0000041) via 3-Sulfinoalanine; Pyruvate Metabolism (SMP0000060) via Pyruvic acid; Glycine and Serine Metabolism (SMP0000004) via L-Cysteine; Taurine and Hypotaurine Metabolism (SMP0000021) via 3-Sulfinoalanine; Pantothenate and CoA Biosynthesis (SMP0000027) via L-Cysteine; Glutamate Metabolism (SMP0000072) via L-Glutamic acid, γ-Glutamylcysteine

## Proteins
Aspartate aminotransferase, cytoplasmic (GOT1, P17174); 3-mercaptopyruvate sulfurtransferase (MPST, P25325); L-lactate dehydrogenase A chain (LDHA, P00338); Cystinosin (CTNS, O60931); Glutamate--cysteine ligase regulatory subunit (GCLM, P48507); Glutamate--cysteine ligase catalytic subunit (GCLC, P48506); Cysteine--tRNA ligase, cytoplasmic (CARS1, P49589); Cystathionine gamma-lyase (CTH, P32929); Cysteine dioxygenase type 1 (CDO1, Q16878)

## Metabolites
3-Mercaptolactic acid; 3-Mercaptopyruvic acid; 3-Sulfinoalanine; 3-Sulfinylpyruvic acid; Adenosine diphosphate; Adenosine monophosphate; Adenosine triphosphate; Ammonia; Cyanide; Hydrogen sulfide; L-Cysteine; L-Glutamic acid; NAD; NADH; Oxoglutaric acid; Oxygen; Phosphoric acid; Pyrophosphate; Pyruvic acid; Sulfite; Thiocyanate; Water; γ-Glutamylcysteine

## References
PMID 6945862, PMID 23759691, PMID 16702335, PMID 29530337, PMID 1350904, PMID 14574404, PMID 15489334, PMID 7826375

Pathway: beta-Mercaptolactate-Cysteine Disulfiduria (SMP0000499, PW000475)